Pathway: molybdopterin biosynthesis
Organism: Methanocorpusculum labreanum (strain ATCC 43576 / DSM 4855 / Z)

Class: Cofactor biosynthesis

Member: Probable cyclic pyranopterin monophosphate synthase, gene moaC (Mlab_1345), UniProt A2ST56, EC 4.6.1.17
  (8S)-3',8-cyclo-7,8-dihydroguanosine 5'-triphosphate = cyclic pyranopterin phosphate + diphosphate [RHEA:49580]
  Function: Catalyzes the conversion of (8S)-3',8-cyclo-7,8-dihydroguanosine 5'-triphosphate to cyclic pyranopterin monophosphate (cPMP).
  Evidence for the pathway: by sequence model
